Pathway figure: Notch signaling pathway
Paper: Notch and Wnt Signaling, Physiological Stimuli and Postnatal Myogenesis. Susan Tsivitse. Int J Biol Sci. 2010;6(3):268-281. PMC2878172, F1
Candidate Homo sapiens genes, from OCR of the figure and alias matching: NOTCH1, HES1, HES7, NOTCH3, HES2, NOTCH2, HES4, CSHL1, NOTCH4, HES6, HES3, HES5
